Organism: Homo sapiens

Regulation collected from pathway and interaction resources:
- TP53 (Cellular tumor antigen p53) activates [this gene product] [HPRD, SPIKE, Wang; PMID 15735003, 18431400]
- TP53 (Cellular tumor antigen p53) induces transcription of [this gene product] [ARACNe-GTEx, DoRothEA-reviews, ExTRI, GEREDB, JASPAR, PAZAR, ReMap, TFactS, DoRothEA confidence A; PMID 15735003, 18431400]
- hsa-miR-107 targets the mRNA of [this gene product] [miRTarBase; PMID 31934005]
- hsa-miR-539-5p targets the mRNA of [this gene product] [miRTarBase; PMID 33879126]
- Binding partners, no direction known: PRELID3B [HINT, IntAct; PMID 27499296, 30850607, 33961781]

Intercellular roles and location: intracellular

Target: TRIAP1
Identifier: O43715
Protein name: TP53-regulated inhibitor of apoptosis 1